Automatic matches of the figure's words to Homo sapiens gene names (unchecked): TLR4, MYD88, LBP

Caption: Gut-derived LPS is double-edged sword to PDAC, which induced T cell infiltration in tumor microenvironment and promoted PD-L1-mediated immune evasion as well. Resultantly, LPS had synergistic effect with PD-L1 blockade in PDAC.
Paper: Gut-derived lipopolysaccharide remodels tumoral microenvironment and synergizes with PD-L1 checkpoint blockade via TLR4/MyD88/AKT/NF-κB pathway in pancreatic cancer. Hanlin Yin, et al. Cell Death Dis. 2021 Nov;12(11):1033. PMC8557215, F7
Pathway figure: Schematic drawing of LPS function in PDAC
